EC 1.5.1.10: saccharopine dehydrogenase (NADP+, L-glutamate-forming) (BRENDA) (part 2 of 2)

Protein in Penicillium chrysogenum: lys7 (Q96TW2) [Naranjo 2001]; gene lys7, strain Wis 54-1255 [Naranjo 2004]
Natural substrates and products in Penicillium chrysogenum: L-glutamate + 2-aminoadipate 6-semialdehyde + NADPH + H+ -> saccharopine + NADP+ + H2O (piperidine-6-carboxylic acid and alpha-aminoadipate are precursors for synthesis of alpha-aminoadipate 6-semialdehyde via 3 different pathways, penultimate step in L-lysine biosynthesis) [Naranjo 2004]
Substrates and products in Penicillium chrysogenum: 2-aminoadipate 6-semialdehyde + L-glutamate + NADPH -> N6-(L-1,3-dicarboxypropyl)-L-lysine + NADP+ + H2O [Naranjo 2001]; saccharopine + NADP+ + H2O <=> L-glutamate + 2-aminoadipate 6-semialdehyde + NADPH + H+ (reverse reaction direction used for activity assay, end product is piperidine-6-carboxylic acid in assays using cell extract) [Naranjo 2004]
Cofactors in Penicillium chrysogenum: NADPH [Naranjo 2001, Naranjo 2004]; NADP+ [Naranjo 2004]
Specific activity in Penicillium chrysogenum: 0.044 µmol/min/mg [Naranjo 2001]; 22 µmol/min/mg (wild-type strain Wis 54-1255, cell extract) [Naranjo 2004]
Variants in Penicillium chrysogenum: construction of an enzyme-deficient mutant strain: disruption and inactivation of gene lys7 by double-recombination method leads to lysine auxotrophy and accumulation of piperideine-6-carboxylic acid, and with L-lysine as sole N-source and supplementation of DL-alpha-aminoadipic acid, also of pipecolic acid, transformation of the mutant strain with lys7 can restore enzyme activity [Naranjo 2004]
Molecular weight in Penicillium chrysogenum: 48000 Da (predicted from gene sequence) [Naranjo 2001]
pH optimum in Penicillium chrysogenum: 9 (assay at) [Naranjo 2004]
Temperature optimum in Penicillium chrysogenum: 30 °C (assay at) [Naranjo 2004]
Cloning in Penicillium chrysogenum: gene lys, subcloning in Escherichia coli [Naranjo 2004]
Names used in Penicillium chrysogenum: saccharopine reductase [Naranjo 2004]; SR1 [Naranjo 2004]

Protein in Pyricularia grisea: studied in [Johansson 2000]
Substrates and products in Pyricularia grisea: 2-aminoadipate 6-semialdehyde + L-glutamate + NADPH <=> N6-(L-1,3-dicarboxypropyl)-L-lysine + NADP+ + H2O [Johansson 2000]
Cofactors in Pyricularia grisea: NADPH [Johansson 2000]
Subunits in Pyricularia grisea: dimer (alpha2, 2 * 50000, SDS-PAGE) [Johansson 2000]; dimer (alpha2, 2 * 48900, predicted mass from the gene sequence) [Johansson 2000]
Molecular weight in Pyricularia grisea: 48900 Da (alpha2, 2 * 48900, predicted mass from the gene sequence) [Johansson 2000]; 50000 Da (alpha2, 2 * 50000, SDS-PAGE) [Johansson 2000]; 84000 Da (gel filtration with Superdex 200) [Johansson 2000]
Crystal structure in Pyricularia grisea: with hanging-drop vapour-diffusion technique [Johansson 2000]
Cloning in Pyricularia grisea: cloned in Escherichia coli [Johansson 2000]
Purification in Pyricularia grisea: purification of heterologously expressed enzyme [Johansson 2000]

Protein in Meyerozyma guilliermondii: studied in [Schmidt 1989]
Natural substrates and products in Meyerozyma guilliermondii: 2-aminoadipate 6-semialdehyde + L-glutamate + NADPH -> N6-(L-1,3-dicarboxypropyl)-L-lysine + NADP+ + H2O (lysine biosynthesis) [Schmidt 1989]
Inhibitors (-) in Meyerozyma guilliermondii: L-leucine [Schmidt 1989]; L-tryptophan [Schmidt 1989]
KM in Meyerozyma guilliermondii: 0.17 mM for NADP+ [Schmidt 1989]; 1.25 mM for saccharopine [Schmidt 1989]
pH optimum in Meyerozyma guilliermondii: 8.8 (saccharopine degradation) [Schmidt 1989]

Protein in Cryptococcus neoformans: Q6RXX2 (serotype A, strain H99, human pathogen, chimeric spermidine synthase-saccharopine dehydrogenase gene (SPE3-LYS9)) [Kingsbury 2004]
Natural substrates and products in Cryptococcus neoformans: N6-(L-1,3-dicarboxypropyl)-L-lysine + NADP+ + H2O -> L-glutamate + 2-aminoadipate 6-semialdehyde + NADPH + H+ (enzyme catalyzes the penultimate step in lysine biosynthesis) [Kingsbury 2004]
Substrates and products in Cryptococcus neoformans: N6-(L-1,3-dicarboxypropyl)-L-lysine + NADP+ + H2O -> L-glutamate + 2-aminoadipate 6-semialdehyde + NADPH + H+ [Kingsbury 2004]
Cofactors in Cryptococcus neoformans: NADP+ [Kingsbury 2004]
Variants in Cryptococcus neoformans: construction of 3 Spe3-Lys9 mutants, with defects in the spe3-part, the lys9-part, or both, which are auxotrophic for lysine and spermidine, spermidine, and lysine, respectively, transcription levels and phenotype overview, the polyamine auxotrophy due to defect spe3 cannot be overcome by spermine addition, while the mutan with lys 9 defect grows slowly at 30°C with lysine addition, but dies upon lysine starvation, the mutant with defects in both gene parts is avirulent and lethal [Kingsbury 2004]
Cloning in Cryptococcus neoformans: gene LYS9 is organized as a chimeric spermidine synthase-saccharopine dehydrogenase gene (SPE3-LYS9) encoding functional spermidine synthase, EC 2.5.1.16, and saccharopine dehydrogenase, DNA and amino acid sequence determination and analysis, expression of wild-type enzyme in Saccharomyces cerevisiae, the chimeric gene can complement a Saccharomyces cerevisiae lys9 mutant, but not a spe3 mutant [Kingsbury 2004]

Protein in Bos taurus / Rattus norvegicus: low activity [Mukhopadhyay 1990]
Source tissue in Bos taurus / Rattus norvegicus: kidney [Mukhopadhyay 1990]; liver [Mukhopadhyay 1990]

Protein in Pyricularia oryzae: LYS3 (Q9P4R4) [Almasi 2011]
Natural substrates and products in Pyricularia oryzae: N6-(L-1,3-dicarboxypropyl)-L-lysine + NADP+ + H2O -> L-glutamate + (S)-2-amino-6-oxohexanoate + NADPH + H+ [Almasi 2011]
Cofactors in Pyricularia oryzae: NADP+ [Almasi 2011]

Protein in Schizosaccharomyces pombe: fission yeast [Ye 1988]
Natural substrates and products in Schizosaccharomyces pombe: 2-aminoadipate 6-semialdehyde + L-glutamate + NADPH -> N6-(L-1,3-dicarboxypropyl)-L-lysine + NADP+ + H2O (lysine biosynthesis) [Ye 1988]

Protein in Rhodotorula glutinis: studied in [Kinzel 1979]
Substrates and products in Rhodotorula glutinis: 2-aminoadipate 6-semialdehyde + L-glutamate + NADPH <=> N6-(L-1,3-dicarboxypropyl)-L-lysine + NADP+ + H2O [Kinzel 1979]

Protein in Agaricus bisporus Sylvan A15: D7GL19 (strain Sylvan A15 commercially cultured in China) [Xi 2020]
Natural substrates and products in Agaricus bisporus Sylvan A15: N6-(L-1,3-dicarboxypropyl)-L-lysine + NADP+ + H2O <=> L-glutamate + (S)-2-amino-6-oxohexanoate + NADPH + H+ [Xi 2020]

Natural substrates and products in Meyerozyma guilliermondii H17: 2-aminoadipate 6-semialdehyde + L-glutamate + NADPH -> N6-(L-1,3-dicarboxypropyl)-L-lysine + NADP+ + H2O (lysine biosynthesis) [Schmidt 1989]

References:
[Ye 1988] Ye, Z.H.; Bhattacharjee, J.K. Lysine biosynthesis pathway and biochemical blocks of lysine auxotrophs of Schizosaccharomyces pombe (1988), J. Bacteriol., 170, 5968-5970.
[Naranjo 2001] Naranjo, L.; Martin de Valmaseda, E.; Banuelos, O.; Lopez, P.; Riano, J.; Casqueiro, J.; Martin, J.F. Conversion of pipecolic acid into lysine in Penicillium chrysogenum requires pipecolate oxidase and saccharopine reductase: characterization of the lys7 gene encoding saccharopine reductase (2001), J. Bacteriol., 183, 7165-7172.
[Mukhopadhyay 1990] Mukhopadhyay, A.; Mungre, S.M.; Desmukh, D.R. Comparison of lysine and tryptophan catabolizing enzymes in rat and bovine tissues (1990), Experientia, 46, 874-876.
[Schmidt 1989] Schmidt, H.; Bode, R.; Birnbaum, D. Regulation of the lysine biosynthesis in Pichia guilliermondii (1989), Antonie van Leeuwenhoek, 56, 337-347.
[Kinzel 1979] Kinzel, J.J.; Bhattacharjee, J.K. Role of pipecolic acid in the biosynthesis of lysine in Rhodotorula glutinis (1979), J. Bacteriol., 138, 410-417.
[Johansson 2000] Johansson, E.; Steffens, J.J.; Emptage, M.; Lindqvist, Y.; Schneider, G. Cloning, expression, purification and crystallization of saccharopine reductase from Magnaporthe grisea (2000), Acta Crystallogr. Sect. D, 56, 662-664.
[Naranjo 2004] Naranjo, L.; Martin de Valmaseda, E.; Casqueiro, J.; Ullan, R.V.; Lamas-Maceiras, M.; Banuelos, O.; Martin, J.F. Inactivation of the lys7 gene, encoding saccharopine reductase in Penicillium chrysogenum, leads to accumulation of the secondary metabolite precursors piperideine-6-carboxylic acid and pipecolic acid from alpha-aminoadipic acid (2004), Appl. Environ. Microbiol., 70, 1031-1039.
[Kingsbury 2004] Kingsbury, J.M.; Yang, Z.; Ganous, T.M.; Cox, G.M.; McCusker, J.H. Novel chimeric spermidine synthase-saccharopine dehydrogenase gene (SPE3-LYS9) in the human pathogen Cryptococcus neoformans (2004), Eukaryot. Cell, 3, 752-763.
[Almasi 2011] Almasi, J.; Bushnell, E.; Gauld, J. A QM/MM-based computational investigation on the catalytic mechanism of saccharopine reductase (2011), Molecules, 16, 8569-8589.
[Xi 2020] Xi, Z.; Yang, K.; Sheng, J.; Zhang, X.; Guo, J.; Meng, D. Novel chimeric spermidine synthase-saccharopine dehydrogenase gene with a possible role in postharvest development of the button mushroom (Agaricus bisporus) (2020), J. Hortic. Sci. Biotechnol., 95, 712-721 .